NAD(P)/NADPH interconversion

Organisms with evidence: Escherichia coli str. K-12 substr. MG1655, Homo sapiens, Saccharomyces cerevisiae, Arabidopsis thaliana, Haemophilus influenzae, Synechococcus elongatus PCC 7942 = FACHB-805
Source: MetaCyc

Reaction steps:
1. NAD+ + NADPH <=> NADH + NADP+ (EC 1.6.1.2, 1.6.1.3, 1.6.1.1; PYRNUTRANSHYDROGEN-RXN)
   enzyme: pyridine nucleotide transhydrogenase [Escherichia coli], encoded by sthA (b3962); cofactors: FAD; inhibited by Zn2+; located in cytosol
   enzyme: NAD(P) transhydrogenase [Homo sapiens], encoded by NNT (Q13423); located in mitochondrial inner membrane, mitochondrion
   enzyme: NAD(P) transhydrogenase, gene not recorded; inhibited by phenylarsine oxide
   enzyme: NAD(P) transhydrogenase, gene not recorded; inhibited by adenosine 2'-monophosphate, thyroxine, p-chloromercuribenzoate
   follows step 3
2. NAD+ + ATP => H+ + NADP+ + ADP (EC 2.7.1.M29, 2.7.1.23; NAD-KIN-RXN)
   enzyme: NAD kinase [Homo sapiens], encoded by NADK (O95544); located in cytosol
   enzyme: NAD kinase [Escherichia coli], encoded by nadK (b2615); cofactors: Mg2+; inhibited by NADPH (allosteric), NADH (allosteric); located in cytosol
   enzyme: NAD kinase, gene not recorded (protein NADK1 subunit)
   enzyme: NAD(+) kinase [Saccharomyces cerevisiae], encoded by YEF1 (YEL041W); activated by Ca2+, Co2+, Mn2+, Mg2+; inhibited by mercuric chloride, Zn2+, Li+, Fe2+, Cu2+, Na+
   enzyme: NAD(+) kinase [Saccharomyces cerevisiae], encoded by UTR1 (YJR049C); activated by Mn2+, Zn2+, Mg2+; inhibited by mercuric chloride, NADPH, p-chloromercuribenzoate
   enzyme: NAD(+) kinase [Saccharomyces cerevisiae], encoded by POS5 (YPL188W)
   enzyme: NAD kinase, gene not recorded; inhibited by trifluoperazine, EDTA
   enzyme: NAD kinase [Arabidopsis thaliana], encoded by NADK1, NADK2
   follows step 3
3. NADP+ + H2O => NAD+ + phosphate (EC 3.1.3.108; RXN-5822)
   enzyme: NADP+ phosphatase [Escherichia coli], encoded by phoA (b0383); located in periplasm (sensu Gram-negative Bacteria)
   enzyme: NADP phosphatase, gene not recorded
   enzyme: NADP phosphatase [Haemophilus influenzae], encoded by hel (HI_0693); cofactors: Cu2+; inhibited by EDTA, adenosine 5'-phosphorothioate, molybdate, vanadate
   follows step 1
4. 4 H+ [out] + NAD+ + an ubiquinol <=> 5 H+ + NADH + a ubiquinone (EC 7.1.1.2; NADH-DEHYDROG-A-RXN)
   enzyme: proton-translocating NADH-quinone oxidoreductase [Synechococcus elongatus], encoded by cupS (Q8VPV6) + cupA (Q8VPV7) + ndhF3 (Q8VPV9) + ndhD3 (Q31LE7)
5. NADPH + H2O => NADH + phosphate (EC 3.1.3.108; RXN-7703)
   enzyme: NADPH phosphatase, gene not recorded
   follows step 6
6. NADH + ATP => H+ + NADPH + ADP (EC 2.7.1.M29, 2.7.1.86; NADH-KINASE-RXN)
   enzyme: NADH kinase [Saccharomyces cerevisiae], encoded by UTR1 (YJR049C); activated by Mn2+, Mg2+, Zn2+; inhibited by NADPH, mercuric chloride, p-chloromercuribenzoate
   enzyme: NADH kinase [Saccharomyces cerevisiae], encoded by POS5 (YPL188W)
   enzyme: NADH kinase, gene not recorded (protein NADK3 subunit); inhibited by p-chloromercuribenzoate
   enzyme: NADH kinase, gene not recorded (protein NADK1 subunit)
   enzyme: NADH kinase [Saccharomyces cerevisiae], encoded by YEF1 (YEL041W); activated by Mg2+, Co2+, Ca2+, Mn2+; inhibited by Cu2+, mercuric chloride, Zn2+, Li+, Fe2+, Na+
   enzyme: NADH kinase [Arabidopsis thaliana], encoded by NADK3, NADK1
   follows step 4

Genes (16): sthA, NNT, NADK, nadK, YEF1, UTR1, POS5, NADK1, NADK2, phoA, hel, cupS, cupA, ndhF3, ndhD3, NADK3

Identifier: PWY-5083
Pathway class: Metabolite Interconversion; NAD Metabolism
Linked pathways: NAD+ -> NAD de novo biosynthesis I
Expected taxonomic range: Fungi; Viridiplantae
